MNXR204007: reaction in the MetaNetX namespace

Reaction: 4'-hydroxypropanolol [side 1] = 4'-hydroxypropanolol [side 2]
Mass and charge balanced. Transport between compartments.

The same reaction in each source database:
- VMH 4OH_PROPLte: 4-Hydroxypropanolol [cytosol] => 4-Hydroxypropanolol [extracellular]
- VMH 4OH_PROPLtepp: 4-Hydroxypropanolol [cytosol] => 4-Hydroxypropanolol [periplasm]
- VMH 4OH_PROPLtex: 4-Hydroxypropanolol [extracellular] => 4-Hydroxypropanolol [periplasm]
